NANOGP1 (Homo sapiens): relations recorded in Comparative Toxicogenomics Database
This database curates links between chemicals and genes. Its gene-to-gene pairs are inferred by rule, often only because both genes are linked to the same chemical, so the cited papers may not show a direct effect.

NANOGP1 is affected by CGP 52608 [PMID 28238834]; sodium arsenite [PMID 29301061].
NANOGP1 is in a complex with RORA.